One subsystem of OptFlux repository model iAK692, a genome-scale metabolic model of an organism that the file does not name: 2 reactions and 2 genes.

- UDP-D-glucose + SO3 + H+ => H2O + UDP-sulfoquinovose in the cytosol. SP0610 (EC 3.1.3.1), encoded by SPLC1_S203630.
- UDP-sulfoquinovose + 1,2-diacylglycerol => UDP + sulfoquinovosyldiacylglycerol in the cytosol. SP0611, encoded by SPLC1_S540550.

Genes: SPLC1_S203630, SPLC1_S540550

Subsystem: Sulfolipid biosynthesis